Type: protein
Organism: Homo sapiens

Curated causal relations that act on it:
- KIF13A (Kinesin-like protein KIF13A) up-regulates the activity of [this protein] by binding.
  Evidence (PMID 20208530; Homo sapiens, HeLa cell): We show that PtdIns(3)P localizes to the midbody during cytokinesis and recruits a centrosomal protein, FYVE-CENT ([this protein]), and its binding partner TTC19, which in turn interacts with CHMP4B, an endosomal sorting complex required for transport (ESCRT)-III subunit implicated in the abscission step of cytokinesis. On the basis of these data and the high-content microscopy described above, we propose that PtdIns(3)P controls the KIF13A-dependent recruitment of FYVE-CENT and TTC19 to the midbody, and that TTC19 is the most downstream effector of the three, possibly controlling the function of CHMP4B.
- PIP3 (small molecule) up-regulates the quantity of [this protein] by relocalization.
  Evidence (PMID 20208530; Homo sapiens, HeLa cell): We show that PtdIns(3)P localizes to the midbody during cytokinesis and recruits a centrosomal protein, FYVE-CENT ([this protein]), and its binding partner TTC19, which in turn interacts with CHMP4B, an endosomal sorting complex required for transport (ESCRT)-III subunit implicated in the abscission step of cytokinesis.

Regulated entity: ZFYVE26
Identifier: Q68DK2
Protein name: Zinc finger FYVE domain-containing protein 26